PGPEP1 (Homo sapiens): relations recorded in Comparative Toxicogenomics Database
Gene-to-gene relations here were derived automatically, often by joining two papers through a shared chemical. They need not mean that one gene acts on the other.

PGPEP1 has its expression controlled by DDIT4-AS1 [PMID 33656867]; LINC01679 [PMID 33656867]; TGFB1 [PMID 30165855].
PGPEP1 is affected by 17beta-estradiol [PMID 23019147, 30165855, 31614463, 32145629]; N(alpha)-methyl-L-tryptophan [PMID 31054353]; N-methyl-4-phenylpyridinium [PMID 24810058]; S-(1,2-dichlorovinyl)-L-cysteine [PMID 35811015]; aflatoxin B1 [PMID 30157460]; all-trans-retinoic acid [PMID 20488242, 23724009, 33167477]; aristolochic acid A [PMID 33212167]; benzo[a]pyrene [PMID 27901495, 32234424]; bisphenol A [PMID 25047013, 25181051, 27685785]; calcitriol [PMID 21592394]; cisplatin [PMID 27392435]; copper(II) sulfate [PMID 19549813]; ethyl methanesulfonate [PMID 23649840]; genistein [PMID 23019147]; lipopolysaccharide [PMID 35811015]; paracetamol [PMID 21420995]; silicon dioxide [PMID 25351596]; sodium arsenite [PMID 34032870]; sunitinib [PMID 31533062]; testosterone [PMID 21592394]; thimerosal [PMID 27188386]; trichostatin A [PMID 28542535]; valproic acid [PMID 19101580, 23179753, 23527032, 28001369].